Organism: Burkholderia sp. 383
Source: RegPrecise 3
Regulator type: Transcription factor
Size: 2 genes in 1 operons
Method: comparative genomics reconstruction; positions are relative to the first gene's start codon

Regulated operons:
- PF00583-PF02525. Site: TCATGTCCCAGT-(12)-TTTTGGACCTTC-(2)-GATACGCCATCC at -88 (score 12.7). Genes: PF00583 (Bcep18194_B3075): GCN5-related N-acetyltransferase; PF02525 (Bcep18194_B3076): FMN-dependent NADH-azoreductase.

Regulon: Bamb_5788 regulon
Regulator family: GntR/MocR
Regulator locus tag: Bcep18194_B3074
Regulog: Bamb_5788 - Burkholderia
